A KEGG ortholog group

Pathways:
- Epithelial cell signaling in Helicobacter pylori infection (map05120)

The ortholog described above: outer membrane protein HopC/AlpA
KEGG ortholog K15843
Symbol: hopC, alpA

References:
- Odenbreit S et al. Genetic and functional characterization of the alpAB gene locus essential for the adhesion of Helicobacter pylori to human gastric tissue. Mol Microbiol 31:1537-48 (1999) PMID:10200971
